# CDK16 (cyclin dependent kinase 16)

Organism: Homo sapiens
Source: iPTMnet

Substrates (phosphorylation sites) (4):
- CDKN1B (cyclin dependent kinase inhibitor 1B): S10 (SIGNOR); PMID 25205104
- PRKAR1A (protein kinase cAMP-dependent type I regulatory subunit alpha): S83 (SIGNOR); PMID 25605337
- CDK16 (cyclin dependent kinase 16): S138 (HPRD); S144 (HPRD); PMID 17192257, 18212344, 18669648, 18691976, 19413330
- PRC1 (protein regulator of cytokinesis 1): T481 (SIGNOR); PMID 35449080
